Organism: Homo sapiens
Assembly: Hetero-octamer

Components:
TERF1 (Telomeric repeat-binding factor 1, UniProt P54274), 2 copies
TERF2 (Telomeric repeat-binding factor 2, UniProt Q15554), 2 copies
ACD (Adrenocortical dysplasia protein homolog, UniProt Q96AP0), 1 copy
TINF2 (TERF1-interacting nuclear factor 2, UniProt Q9BSI4), 1 copy
POT1 (Protection of telomeres protein 1, UniProt Q9NUX5), 1 copy
TERF2IP (Telomeric repeat-binding factor 2-interacting protein 1, UniProt Q9NYB0), 1 copy

Reactome: R-HSA-174898
PDB structures: 3BQO, 3K6G, 3BU8, 1H6O, 1H6P
Evidence: physical interaction evidence used in manual assertion (ECO:0000353); intact:EBI-765004
References: PMID 15383534, PMID 21852327, PMID 23299958, PMID 22965356, PMID 21346783, PMID 20125188, PMID 39109533

Complex: Shelterin complex
Complex Portal accession: CPX-152

The Shelterin (Telosome) complex is a DNA-binding protein complex that associates with the telomeres that cap the ends of eukaryotic chromosomes and distinguishes them from sites of DNA damage thus sheltering chromosome ends from being inappropriately processed by the DNA repair machinery. Consequently it plays an essential role in maintaining telomere structure and integrity. Three subunits can interact directly either with single-stranded (POT1) or double-stranded telomeric DNA (TERF1 and TERF2).

Properties: MW ~ 1 MDa

Gene Ontology: telomere capping (GO:0016233); shelterin complex (GO:0070187); double-stranded/single-stranded junction telomeric DNA binding (GO:0090655); positive regulation of telomere maintenance (GO:0032206)